Pathway figure: Proposed multi-target and multi-component action modes of hawk tea as a previously unrecognized cholesterol-lowering agent
Paper: Caffeine-free hawk tea lowers cholesterol by reducing free cholesterol uptake and the production of very-low-density lipoprotein. Juan Feng, et al. Commun Biol. 2019;2:173. PMC6506518, F8
Possible Homo sapiens genes, matched automatically to the figure's text: NPC1L1, APOB, LDLR, LPL
Possible Mus musculus genes, matched automatically to the figure's text: Npc1l1, Apob, Ldlr, Lpl

Caption: Proposed multi-target and multi-component action modes of hawk tea as a previously unrecognized cholesterol-lowering agent. In brief, hawk tea extract (HTE) inhibits Niemann–Pick C1-like 1 (NPC1L1)-mediated free cholesterol uptake by HepG2 cells, thereby inducing the transcription of low-density lipoprotein receptor (LDLR) downstream of the sterol response element binding protein 2 (SREBP2) pathway, and promoting the clearance of LDL. Meanwhile, HTE suppressed hepatocyte nuclear factor 4α (HNF4α)-mediated transcription of microsomal triglyceride transfer protein (MTP) and apolipoprotein B (APOB), thereby decreasing the production of very-low-density lipoprotein (VLDL) by HepG2 cells. The catechin (−)-epigallocatechin gallate (EGCG) and the flavonoids kaempferol and quercetin are bioactive components mediating the effects of HTE on the NPC1L1-SREBP2-LDLR axis and HNF4α-MTP/APOB axis in HepG2 cells. In addition, the gut microbiota serves as another target of hawk tea. LPL: lipoprotein lipase
